Increased, extracellular serotonin leads to Decreased, 5-HT3
Key event relationship 1529, AOP-Wiki
Upstream event: Increased, extracellular serotonin
Downstream event: Decreased, 5-HT3

Part of:
- Serotonin transporter activation to seizure (AOP 223)